Organism: Pseudomonas aeruginosa PAO1
Source: CollecTF

Activated targets (3):
- pchP (PA5292), phosphorylcholine phosphatase: site GGCGCAGGGTTTGC at NC_002516.2:5958334-5958347, Beta-gal reporter assay, Site directed mutagenesis, Visual sequence inspection, PMID 20869215
- rhlI (PA3476), acyl-homoserine-lactone synthase: site CTGGCAGGTTGCCTGCC at NC_002516.2:3889872-3889888, Beta-gal reporter assay, Multiple sequence alignment (MSA), PMID 12670680
- algD (PA3540), GDP-mannose 6-dehydrogenase AlgD: site GGAACTTCCCTCGCA at NC_002516.2:3962424-3962438, DNAse footprinting, EMSA, Site directed mutagenesis, Visual sequence inspection, PMID 10792721

Regulon: RpoN regulon
Regulator gene: P49988, RNA polymerase factor sigma-54
